# The IP₃R binding protein released with inositol 1,4,5-trisphosphate (IRBIT) Family (TC 8.A.151)

Transporter Classification Database family. Class 8: Accessory Factors Involved in Transport; subclass 8.A: Auxiliary transport proteins.

The IP₃R binding protein released with inositol 1,4,5-trisphosphate (IRBIT) Family The IP₃ receptor (IP₃R) is a Ca2+ channel that releases Ca2+ from the endoplasmic reticulum (ER) and plays a variety of roles in cell functions. Its activity is regulated by direct interaction with the IRBIT protein (TC# 8.A.151.1.1). IP₃ binding to the IP₃-binding core leads to a conformational change, resulting in direct interactions of tyrosine-168 (in IP₃R1)/tryptophane-168 (in IP₃R2 and 3) in the N-terminal suppressor region with the loop region of transmembrane 4-5. The suppressor region and C-terminal -portion which associate with nearly 20 signaling molecules are located at the areas near the channel pore. The area including suppressor region and C-terminal portion are regarded as hot spots for the regulating opening and closing of the channel pore. A pseudo-ligand of the IP₃R, known as IRBIT (IP₃R binding protein released with inositol 1,4,5-trisphosphate), that interacts with the IP₃-binding core domain of the IP₃R was discovered. IRBIT not only regulates Ca(2+) release by binding to the IP₃-binding core domain but also regulates the acid-base balance by binding to various ion transporters, such as pancreas-type NBC1 (pNBC1) and CFTR (Mikoshiba 2012). IRBIT activates NBCe1-B by releasing the auto-inhibition module from the transmembrane domain (Su et al. 2020). IRBIT is also called: S-adenosylhomocysteine hydrolase-like protein 1, suggesting that it's primary function of that of a hydrolase.